MNXR155605: Diacylglycerol kinase(16:1(9Z)/18:3(6Z,9Z,12Z))

Reaction: 1,2-Diacyl-sn-glycerol(16:1(9Z)/18:3(6Z,9Z,12Z)) + ATP = 1-9-hexadecenoyl-2-6,9,12-octadecatrienoyl-sn-glycerol-3-phosphate + ADP
Not balanced or not checked.

The same reaction in each source database:
- BiGG DAGK_HDE_GLNA_c (Diacylglycerol kinase(16:1(9Z)/18:3(6Z,9Z,12Z))): ADP C10H12N5O10P2 + H+ + 1-9-hexadecenoyl-2-6,9,12-octadecatrienoyl-sn-glycerol-3-phosphate = ATP C10H12N5O13P3 + 1,2-Diacyl-sn-glycerol(16:1(9Z)/18:3(6Z,9Z,12Z))
